Organism: Homo sapiens
Source: PhosphoSitePlus regulatory sites

Modified sites with a known effect (6):
- S236 phosphorylation: HKKGMIKsSRPLRVL | domain 7tm_1 | function: receptor desensitization, altered | note: downregulates PLA2 and PLD activation | PMID 11063592
- S237 phosphorylation: KKGMIKSsRPLRVLT | domain 7tm_1 | function: receptor desensitization, altered | note: downregulates PLA2 and PLD activation | PMID 11063592
- Y302 phosphorylation: SCLNPMLyVFVGQDF | domain 7tm_1; TM | function: receptor desensitization, altered | note: downregulates PLD activation | PMID 11063592
- S329 phosphorylation: ERALSEDsAPTNDTA | function: receptor desensitization, induced | PMID 21543323
- T332 phosphorylation: LSEDSAPtNDTAANS | function: receptor desensitization, induced; phosphorylation | PMID 21543323
- T335 phosphorylation: DSAPTNDtAANSASP | function: receptor desensitization, induced; phosphorylation | PMID 21543323

Protein: FPR2 (formyl peptide receptor 2)
Protein type: GPCR, family 1; Membrane protein, integral; Membrane protein, multi-pass; Motility/polarity/chemotaxis; Receptor, GPCR
UniProt: P25090
